MYC (MYC proto-oncogene, bHLH transcription factor) (part 5 of 5)
Homo sapiens, CollecTRI2

Regulator class: DNA-binding transcription factor
Content: signed links from curated resources and from text mining of abstracts (ExTRI2); counts in brackets are statements of an increase or a decrease

Targets with no sign in the literature, given a positive sign by the database's default rules, continued:
- BCL2L2: ExTRI2; PMID 28094768
- ALG5: HTRI, DoRothEA_A; PMID 12747840
- CAPZA1 (capping actin protein of muscle Z-line subunit alpha 1): TFactS
- ADGRE5: ExTRI2, TFactS; PMID 30953469
- HDAC9: ExTRI2; PMID 20716118
- GINS1: TFactS
- RBMS1: ExTRI2; PMID 25214557
- AOX2P: TFactS
- MAN2A2: HTRI, DoRothEA_A; PMID 12695333
- B2M: GEREDB; PMID 2523411
- SEC24C: ExTRI2; PMID 10329445
- SLC6A4 (solute carrier family 6 member 4): ExTRI2; PMID 17355243, 7523405
- DCAF7: ExTRI2; PMID 15522789
- RARA (retinoic acid receptor alpha): HTRI, TFactS, DoRothEA_A; PMID 12695333
- DBI (diazepam binding inhibitor, acyl-CoA binding protein): TFactS
- ARL6IP5: TFactS
- IFRD2: HTRI; PMID 12695333
- PDE6D: TFactS
- APC: ExTRI2, HTRI, DoRothEA_A; PMID 12695333, 18171987
- MEIS2: HTRI, DoRothEA_A; PMID 12747840
- TIMP1: ExTRI2; PMID 17822927
- SLC25A11: TFactS
- MDM4: ExTRI2; PMID 37572497
- CDC20: ExTRI2, NTNU Curated; PMID 18798339, 29622465, 30029875, 31812951, 30736840, 7715770
- LSP1: TFactS
- PMVK: TFactS
- ZMPSTE24: TFactS
- FGF9: HTRI, DoRothEA_A; PMID 12747840
- THBS2: ExTRI2; PMID 9249061
- ACTR3: TFactS
- MAPT (microtubule associated protein tau): ExTRI2; PMID 37143124
- MIRLET7A2: ExTRI2; PMID 21365266
- HOXD13 (homeobox D13): HTRI, TFactS, DoRothEA_A; PMID 12695333
- MCM7: ExTRI2, HTRI, DoRothEA_A; PMID 12695333, 38182577, 16703398
- PCMT1: TFactS
- MIR455: ExTRI2; PMID 35690961
- ABCA4 (ATP binding cassette subfamily A member 4): ExTRI2; PMID 20233711, 27108904
- FECH: HTRI, TFactS, DoRothEA_A; PMID 12695333
- BUB3: ExTRI2; PMID 12242018
- BPTF: ExTRI2; PMID 35932692
- TSHR: ExTRI2; PMID 8912631
- MAGEB6: ExTRI2; PMID 12211215
- LMNB2: TFactS
- CLNS1A: HTRI; PMID 12695333
- HLA-DPB1: TFactS
- GPNMB: ExTRI2; PMID 23924854
- APOO: ExTRI2; PMID 37279200
- VPREB3: ExTRI2; PMID 20823132
- RRN3: ExTRI2; PMID 21177653
- HBA2: HTRI; PMID 12695333
- MAP2: ExTRI2; PMID 8341422
- MBP: ExTRI2; PMID 9572493
- JCHAIN: ExTRI2; PMID 24518206
- TLR3: ExTRI2; PMID 34211474
- SNRPA: TFactS
- ENTPD7: HTRI, TFactS, DoRothEA_A; PMID 12747840
- HBD: ExTRI2; PMID 12905790
- NUFIP1: TFactS
- CDC73: GEREDB; PMID 18987311
- RPS6KA6: GEREDB; PMID 18628456
- PTPN6: TFactS
- CDK9: ExTRI2; PMID 33170148, 30205958, 31243099, 36896891
- SLC51A: ExTRI2; PMID 18847488
- MEG3 (maternally expressed 3): ExTRI2; PMID 31326549
- SLC6A3: ExTRI2; PMID 20492355
- TMED10: TFactS
- SMOX: ExTRI2; PMID 27433286
- NCBP1 (nuclear cap binding protein subunit 1): TFactS
- NHLH2: ExTRI2; PMID 33856031
- AIFM1: TFactS
- CSNK2A1: ExTRI2; PMID 2073805
- PINX1: ExTRI2; PMID 26194824
- LAMTOR5: ExTRI2; PMID 26719542
- IRAK2: ExTRI2; PMID 36435226
- CALCR: ExTRI2; PMID 29507693
- CREBBP: TRRUST; PMID 12776737
- CMAS: HTRI, TFactS, DoRothEA_A; PMID 12747840
- ACP3: HTRI, TFactS, DoRothEA_A; PMID 12695333
- PDHA1: HTRI, TFactS, DoRothEA_A; PMID 12695333
- FPR2: ExTRI2; PMID 12456400
- STK4: TFactS
- GCNT3 (glucosaminyl (N-acetyl) transferase 3, mucin type): ExTRI2; PMID 22525330
- PEX3 (peroxisomal biogenesis factor 3): HTRI, TFactS, DoRothEA_A; PMID 12695333
- TAC1: ExTRI2; PMID 16901764
- ZNF146: HTRI, DoRothEA_A; PMID 12695333
- MPO: HTRI, TFactS, DoRothEA_A; PMID 12695333
- ANXA1 (annexin A1): ExTRI2; PMID 34723715
- MAN2A1: TFactS
- AKR7A2: TFactS
- FUT1: HTRI, DoRothEA_A; PMID 12695333
- RUVBL1: ExTRI2; PMID 37075745
- PDCD4: ExTRI2; PMID 37695389
- TUBG2 (tubulin gamma 2): HTRI, DoRothEA_A; PMID 12747840
- MT2A: ExTRI2; PMID 2683993
- DDX11: HTRI, DoRothEA_A; PMID 12747840
- ID4: ExTRI2; PMID 27852622
- DAXX: TFactS
- MBD1 (methyl-CpG binding domain protein 1): HTRI, TFactS, DoRothEA_A; PMID 12747840
- ZNF234: HTRI, DoRothEA_A; PMID 12747840
- UBASH3B (ubiquitin associated and SH3 domain containing B): ExTRI2; PMID 11160203
- KPNA3: TFactS
- DMD: ExTRI2; PMID 18334987
- EIF4H: TFactS
- TMPO: TFactS
- SPDYA: ExTRI2; PMID 36029387
- PARP2: TFactS
- SPAST: HTRI, TFactS, DoRothEA_A; PMID 12747840
- AVP: HTRI, TFactS, DoRothEA_A; PMID 12695333
- RPS10: GEREDB; PMID 16770008
- CLUH: DoRothEA_A
- MIR642A: ExTRI2; PMID 35690961
- PSMB1: HTRI, DoRothEA_A; PMID 12695333
- NSMCE2: ExTRI2; PMID 24518206
- SIM2: HTRI, DoRothEA_A; PMID 12695333
- PTOV1: TFactS
- MELTF (melanotransferrin): HTRI, DoRothEA_A; PMID 12695333
- NIT1: HTRI, TFactS, DoRothEA_A; PMID 12695333
- VPS72: IntAct; PMID 26766587
- ERN1: ExTRI2; PMID 29480818
- LMAN1: ExTRI2; PMID 19787799
- DDX21: ExTRI2; PMID 21304002
- GPR4 (G protein-coupled receptor 4): HTRI, DoRothEA_A; PMID 12695333
- RPS6KB1: ExTRI2; PMID 11160203, 32810332
- POMC: ExTRI2; PMID 19934378
- NECTIN3: ExTRI2; PMID 20876797
- MUC5AC: ExTRI2; PMID 34534538
- CYB5A: ExTRI2; PMID 8947848
- POLR1C: TFactS
- CDK12: ExTRI2; PMID 32489449
- AGPS: TFactS
- POLD4: TFactS
- CBFB: ExTRI2, TRRUST; PMID 9064279, 7607682
- POLG2: ExTRI2, TFactS; PMID 18335064
- FADS3: TFactS
- IL11RA: HTRI, DoRothEA_A; PMID 12695333
- RRM2: ExTRI2; PMID 7715770
- HMBS: HTRI, TFactS, DoRothEA_A; PMID 12695333
- DYRK1A: ExTRI2; PMID 21844326
- SPINK5: ExTRI2; PMID 22081066, 21242306
- RASSF1: ExTRI2, NTNU Curated; PMID 19854132
- DCK: HTRI, TFactS, DoRothEA_A; PMID 12695333
- RAB7B: ExTRI2; PMID 25185197, 24981740
- HSD11B2: HTRI, DoRothEA_A; PMID 12695333
- LYRM1: ExTRI2; PMID 19830862
- NEK11: ExTRI2; PMID 27150633
- TRPC6: ExTRI2; PMID 23529130
- WDR36: HTRI, DoRothEA_A; PMID 12747840
- ITGA4: ExTRI2; PMID 33544938
- TOP1: ExTRI2, HTRI, DoRothEA_A; PMID 12695333, 37987734, 34890565
- TOB2P1: HTRI; PMID 12747840
- H4C14: HTRI, TFactS; PMID 12747840
- XBP1: ExTRI2; PMID 30038718, 29480818
- REN: ExTRI2; PMID 7657796
- CXXC1: HTRI, TFactS, DoRothEA_A; PMID 12747840
- CLUL1 (clusterin like 1): HTRI, DoRothEA_A; PMID 12747840
- PATE1: ExTRI2; PMID 11880645
- ZSCAN9: HTRI, DoRothEA_A; PMID 12747840
- CCRL2: TFactS
- GSTP1: HTRI, DoRothEA_A; PMID 12695333
- PI3: HTRI; PMID 12695333
- RAB13 (RAB13, member RAS oncogene family): ExTRI2; PMID 14680817
- UCP1: ExTRI2, HTRI, DoRothEA_A; PMID 12695333, 34895148
- EP300: TRRUST; PMID 12776737
- RHOT2: ExTRI2; PMID 31061095
- EIF6: ExTRI2; PMID 27913676
- RBM8A: HTRI, TFactS, DoRothEA_A; PMID 12747840, 18414489
- IFNAR1: TFactS
- CLP1: HTRI, TFactS, DoRothEA_A; PMID 12747840
- MUC1: HTRI, TFactS, DoRothEA_A; PMID 12695333
- KCNA5: ExTRI2; PMID 16741158
- TIMM44: ExTRI2; PMID 29080556
- MTERF1: HTRI, DoRothEA_A; PMID 12747840
- SDC2: ExTRI2; PMID 26198598
- SIRT6: ExTRI2; PMID 25085992
- AHCYL1: TFactS
- PWP1: TFactS
- ITGB3BP: TFactS
- SLC39A7: TFactS
- COL4A1: HTRI, TFactS, DoRothEA_A; PMID 12695333
- HBA1: HTRI, DoRothEA_A; PMID 12695333
- DEFB4A: ExTRI2; PMID 12856592, 12910669
- CACNB1: TFactS
- CYBA: TFactS
- MKRN4P: HTRI; PMID 12695333
- KDM4B: ExTRI2; PMID 37143124
- NCOA6: ExTRI2; PMID 14980720
- SOD1: ExTRI2, TFactS; PMID 9826556
- DLL3: ExTRI2; PMID 33031101
- DMAC2L: HTRI; PMID 12747840
- BMPR2: ExTRI2; PMID 29208670
- FGFR4: HTRI, TFactS, DoRothEA_A; PMID 12695333
- DDB1: TFactS
- PPT2: TFactS
- PTGES: ExTRI2; PMID 27864144
- TRA2B (transformer 2 beta homolog): ExTRI2; PMID 31775037
- SLC2A3: ExTRI2; PMID 34234562
- XRCC6: ExTRI2; PMID 20940401
- IVNS1ABP: ExTRI2; PMID 32943673
- KLF4: ExTRI2; PMID 37720048
- EIF5A2 (eukaryotic translation initiation factor 5A2): ExTRI2, HTRI, DoRothEA_A; PMID 12695333, 10737792
- CBX5: ExTRI2, HTRI, TFactS, DoRothEA_A; PMID 12747840, 15225874, 22670227
- HEY1: ExTRI2; PMID 35103750
- LAIR2: HTRI, DoRothEA_A; PMID 12747840
- SRD5A1: ExTRI2, HTRI, TFactS, IntAct, DoRothEA_A; PMID 12695333, 24951594, 26859414
- THBS4: HTRI, DoRothEA_A; PMID 12747840
- POLR3D: HTRI; PMID 12695333
- TPM2: HTRI, DoRothEA_A; PMID 12695333
- STOM: TFactS
- AMD1: ExTRI2, HTRI, DoRothEA_A; PMID 12695333, 27433286
- MAP4K5: TFactS
- SLBP: HTRI, DoRothEA_A; PMID 12695333
- SLC4A2: HTRI, DoRothEA_A; PMID 12695333
- BYSL: ExTRI2; PMID 17917702
- RBM39: HTRI, TFactS, DoRothEA_A; PMID 12747840
- RXYLT1: TFactS
- RPL27A (ribosomal protein L27a): ExTRI2, HTRI, DoRothEA_A; PMID 12695333, 24814345
- NPEPPS: ExTRI2; PMID 2850494
- COG4: ExTRI2; PMID 34603392
- TPT1: TFactS
- LMNA: HTRI, TFactS, DoRothEA_A; PMID 12695333
- RHOD (ras homolog family member D): ExTRI2; PMID 27446476
- PTGES3: TFactS
- LARS2: ExTRI2; PMID 27825133
- MTHFR: HTRI, TFactS, DoRothEA_A; PMID 12695333
- MC2R: ExTRI2; PMID 16497811
- FGL1: ExTRI2; PMID 35399566
- PTPN1: TFactS
- NPPA: ExTRI2; PMID 24885948
- ALYREF: ExTRI2; PMID 33447056
- AKAP1: ExTRI2, HTRI, DoRothEA_A; PMID 12695333, 28569781
- SNHG3 (small nucleolar RNA host gene 3): ExTRI2; PMID 36963166
- ATP1A2: HTRI, TFactS, DoRothEA_A; PMID 12695333
- DCAF8: TFactS
- BMX: ExTRI2; PMID 21844326
- NXT1 (nuclear transport factor 2 like export factor 1): HTRI, DoRothEA_A; PMID 12747840
- SRSF5: TFactS
- AQR: HTRI, DoRothEA_A; PMID 12747840
- HTT: ExTRI2; PMID 23643759
- PTGER2: HTRI, DoRothEA_A; PMID 12695333
- APOA1: ExTRI2; PMID 33586698
- ARSB: HTRI, TFactS, DoRothEA_A; PMID 12695333
- FPGS: HTRI, TFactS, DoRothEA_A; PMID 12695333
- MTAP: ExTRI2; PMID 27433286
- UMPS: ExTRI2; PMID 28847964
- ITGA3: NTNU Curated; PMID 16878156
- HDAC1: ExTRI2; PMID 30071534
- TTK: ExTRI2; PMID 7715770
- PCK2: ExTRI2; PMID 30774442
- HS3ST6: ExTRI2; PMID 15303968
- MPG: ExTRI2; PMID 8756339
- NAGPA: TFactS
- HAX1: TFactS
- NFS1: ExTRI2; PMID 35221331
- KIF20B: TFactS
- RPL8: TFactS
- RPS25: TFactS
- HGF: ExTRI2; PMID 35771629, 19756735
- ZNF410: TFactS
- SFMBT1: HTRI, DoRothEA_A; PMID 12747840
- MAGOH: TFactS
- GNL1: TFactS
- SOX9: ExTRI2; PMID 7715168
- PDE4C: TFactS
- HOXD3: HTRI, DoRothEA_A; PMID 12747840
- FOXE1: ExTRI2; PMID 25652407
- IMMT: ExTRI2; PMID 23594796
- SOX8: ExTRI2; PMID 28461394
- ZNF121: ExTRI2; PMID 27988300
- NOD1: HTRI, DoRothEA_A; PMID 12695333
- LTB: HTRI, DoRothEA_A; PMID 12695333
- BET1: ExTRI2; PMID 9501016
- ICAM1: ExTRI2, HTRI, DoRothEA_A; PMID 12695333, 26377633
- DCAF11: TFactS
- TJP1: ExTRI2; PMID 28430012
- RAMP1 (receptor activity modifying protein 1): ExTRI2; PMID 10385705
- MIR4417: ExTRI2; PMID 35690961
- PPP4R1: ExTRI2; PMID 10026142
- AKR1A1 (aldo-keto reductase family 1 member A1): HTRI, DoRothEA_A; PMID 12695333
- ALDH2 (aldehyde dehydrogenase 2 family member): HTRI; PMID 12695333
- GNS: TFactS
- CCT7: TFactS
- CCT8: TFactS
- MIR7-3HG: ExTRI2; PMID 28059583
- KLK10: HTRI, TFactS, DoRothEA_A; PMID 12747840
- ADI1: ExTRI2; PMID 29777905
- NCAPG: ExTRI2; PMID 7715770
- EMP3: ExTRI2; PMID 12730682
- MCM3 (minichromosome maintenance complex component 3): TFactS
- SUZ12: ExTRI2; PMID 22184065
- HINT1: HTRI, TFactS, DoRothEA_A; PMID 12747840
- C9orf43: HTRI, DoRothEA_A; PMID 12747840
- MET: ExTRI2, HTRI, DoRothEA_A; PMID 12695333, 35024489
- SURF6: HTRI, TFactS, DoRothEA_A; PMID 12695333
- CXCR5: ExTRI2; PMID 7504483, 7920185
- TIMP3: ExTRI2; PMID 7642607
- NUAK1: ExTRI2; PMID 29106388, 36975767
- ISG20: HTRI, TFactS, DoRothEA_A; PMID 12695333
- AHSG: HTRI, DoRothEA_A; PMID 12695333
- FMR1: ExTRI2, TRRUST; PMID 9328468, 15175277
- PCF11: TFactS
- INSM1: HTRI, DoRothEA_A; PMID 12695333
- WDR5 (WD repeat domain 5): ExTRI2; PMID 31767764
- ETS2: ExTRI2, HTRI, TFactS, DoRothEA_A; PMID 12695333, 20978205
- CTHRC1: ExTRI2; PMID 36351895, 21557454
- SRI: TFactS
- EIF4A1: HTRI, DoRothEA_A; PMID 12695333
- PLPP3: ExTRI2; PMID 20876797
- MAPK7: ExTRI2; PMID 9461566
- MPHOSPH6: TFactS
- APOC3: ExTRI2; PMID 17885207
- LIG4: ExTRI2; PMID 20940401
- POLRMT: ExTRI2; PMID 27590350
- KIF20A: ExTRI2; PMID 7715770
- SMO: ExTRI2; PMID 24805933
- CTSC (cathepsin C): TFactS
- H4C11: HTRI; PMID 12695333
- RPS6KA2: TFactS
- ADCY9: HTRI, DoRothEA_A; PMID 12747840
- CCR4: IntAct; PMID 26766587
- MRPL40: TFactS
- NAF1: ExTRI2; PMID 30936423
- LY86: ExTRI2; PMID 25997407
- VAPA: TFactS
- AMPD2: HTRI, DoRothEA_A; PMID 12695333
- CASP8AP2: HTRI, TFactS, DoRothEA_A; PMID 12747840
- KLF1: HTRI, DoRothEA_A; PMID 12695333
- SMARCB1: ExTRI2; PMID 12213194
- SAT1: ExTRI2; PMID 36907504, 29777905
- MMP8: TFactS
- SLIT1: HTRI, DoRothEA_A; PMID 12747840
- EIF3K: TFactS
- ATAD3B: DoRothEA_A
- ARF1: HTRI, TFactS, DoRothEA_A; PMID 12695333
- SOCS2: ExTRI2; PMID 12135564
- PRTN3: HTRI, DoRothEA_A; PMID 12695333
- ZFPL1: TFactS
- CYSLTR1: ExTRI2; PMID 19561298
- CLPX: ExTRI2; PMID 11003706
- PER1: HTRI, TFactS, DoRothEA_A; PMID 12695333
- ABCC8: ExTRI2; PMID 18346985
- PSME3: TFactS
- GC: TFactS
- FAM20C: ExTRI2; PMID 36708808
- LANCL1: TFactS
- TPR (translocated promoter region, nuclear basket protein): TFactS
- VAMP2: HTRI, DoRothEA_A; PMID 12695333
- SMARCAD1: HTRI, DoRothEA_A; PMID 12747840
- EIF2S3: TFactS
- PPP1CB: TFactS
- ZNF451: HTRI, TFactS, DoRothEA_A; PMID 12747840
- TNFAIP1: TFactS
- RAB3A: TFactS
- HNRNPDL: HTRI, TFactS, DoRothEA_A; PMID 12695333
- UTF1: ExTRI2; PMID 23665319
- RPL37: TFactS
- EIF3I: TFactS
- SFXN3: HTRI, TFactS, DoRothEA_A; PMID 12747840
- PLD6: ExTRI2; PMID 26678338
- H2AC7: HTRI; PMID 12747840
- HADHB: TFactS
- CD2AP: TFactS
- IGFBP3: ExTRI2; PMID 33023892
- ROR1: ExTRI2; PMID 31441359
- H2AC18: TFactS
- FZD9: ExTRI2; PMID 33653688
- HOXA11 (homeobox A11): ExTRI2; PMID 36351895
- USP11: TFactS
- USP4: TFactS
- VASP: TFactS
- SLC22A6: ExTRI2; PMID 17014423
- CLDN5: ExTRI2; PMID 26377633
- CALR: TFactS
- GMNN: ExTRI2; PMID 31431461
- FXR1: HTRI, DoRothEA_A; PMID 12747840
- COL4A2: TFactS
- PARG: ExTRI2; PMID 12878198
- AMPD3: HTRI, DoRothEA_A; PMID 12695333
- ZNF304: HTRI, TFactS, DoRothEA_A; PMID 12747840
- ZNF134: TFactS
- RAB8B: ExTRI2; PMID 8799816
- MAP2K3: ExTRI2; PMID 28628118
- CDR2 (cerebellar degeneration related protein 2): ExTRI2; PMID 20383333
- PTP4A3: ExTRI2; PMID 19829665
- LIFR: ExTRI2; PMID 25915540
- FAH: HTRI, TFactS, DoRothEA_A; PMID 12695333
- ARMC6: ExTRI2; PMID 32593299
- LRRC26: ExTRI2; PMID 19250639
- CERS4: ExTRI2; PMID 34211180
- SUN5: ExTRI2; PMID 24701830
- PDK2: TFactS
- RHOG: HTRI, TFactS, DoRothEA_A; PMID 12695333
- NOTCH4: HTRI, DoRothEA_A; PMID 12695333
- MECP2: ExTRI2; PMID 19710912
- TG: ExTRI2; PMID 2982724
- RBBP4: HTRI, TFactS, DoRothEA_A; PMID 12747840
- KMT2D: ExTRI2; PMID 33964277
- SERPINE1: ExTRI2, HTRI; PMID 12695333, 18414489, 2406566
- MEN1 (menin 1): HTRI, DoRothEA_A; PMID 12695333
- TLX1: TRRUST; PMID 20618946
- NUP88: TFactS
- VDAC2: TFactS
- RAB7A: ExTRI2; PMID 32355727
- CD2: ExTRI2; PMID 8473043
- WNT4: ExTRI2; PMID 15964998
- KMT5A: ExTRI2; PMID 30626740
- SNHG15: ExTRI2; PMID 31014355, 31666117
- TOMM20: HTRI, TFactS, DoRothEA_A; PMID 12695333
- DVL1: ExTRI2; PMID 25970242
- DCTN3: TFactS
- EPB42: HTRI, DoRothEA_A; PMID 12695333
- FANCA: TFactS
- IL13: HTRI, DoRothEA_A; PMID 12695333
- NHERF2: HTRI, DoRothEA_A; PMID 12695333
- LINC01133: ExTRI2; PMID 33824474
- DRC4: HTRI, DoRothEA_A; PMID 12695333
- LINC00319: ExTRI2; PMID 30587342, 38042213
- GAL (galanin and GMAP prepropeptide): HTRI; PMID 12695333
- VCP: TFactS
- TMEM98: ExTRI2; PMID 31700225
- RPL31: TFactS
- GRIN1: ExTRI2; PMID 9669319
- KLK4: ExTRI2; PMID 18515984
- CEP55 (centrosomal protein 55): ExTRI2; PMID 30108112
- GPAT2 (glycerol-3-phosphate acyltransferase 2, mitochondrial): ExTRI2; PMID 22285183
- KCNA3: ExTRI2; PMID 36852591
- PREP: TFactS
- CACNG3: TFactS
- SLC39A6: TFactS
- APBA3: TFactS
- MCHR1: ExTRI2; PMID 14685295
- RAD51B: ExTRI2; PMID 20940401
- YWHAH (tyrosine 3-monooxygenase/tryptophan 5-monooxygenase activation protein eta): ExTRI2, TFactS; PMID 16703398
- EPM2A: TFactS
- ACTN1: ExTRI2; PMID 38057867
- DNTT: TFactS
- CAMK2N1: IntAct; PMID 26766587
- LAMB2: HTRI, TFactS, DoRothEA_A; PMID 12695333
- MAPRE2: TFactS
- IGHE: ExTRI2; PMID 15973450
- DDX1: TFactS
- ACYP2: HTRI, DoRothEA_A; PMID 12747840
- POLG: ExTRI2; PMID 18335064
- FUBP1: ExTRI2; PMID 31651209
- VGF: TFactS
- TMF1: TFactS
- PKN2: TFactS
- TRAPPC4: ExTRI2; PMID 26198598
- POP1: HTRI; PMID 18414489, 12695333
- NEK2 (NIMA related kinase 2): ExTRI2; PMID 28086949
- GAS5: ExTRI2; PMID 31326549
- POLB: HTRI, TFactS, DoRothEA_A; PMID 12695333
- ATP6V1G2: HTRI, DoRothEA_A; PMID 12747840
- MFAP1: HTRI, DoRothEA_A; PMID 12747840
- FADD: ExTRI2; PMID 9879987
- MUC5B: HTRI; PMID 12695333
- OXTR: ExTRI2; PMID 7577972, 14664707
- IRF3: HTRI, TFactS, DoRothEA_A; PMID 12695333
- ILK (integrin linked kinase): TFactS
- XIST: ExTRI2; PMID 21085182
- SNHG5: HTRI; PMID 12695333
- IGLL5: ExTRI2; PMID 31221783
- H2BC7: HTRI; PMID 12747840
- VPS9D1-AS1: ExTRI2; PMID 27568568
- SYNGR2: HTRI, DoRothEA_A; PMID 12695333
- ST6GALNAC4: ExTRI2; PMID 36897988
- CADM1: ExTRI2; PMID 32566025
- TNFRSF14: ExTRI2; PMID 33964277
- NID1 (nidogen 1): HTRI, TFactS, DoRothEA_A; PMID 12695333
- TNFRSF8: HTRI, TFactS, DoRothEA_A; PMID 12695333
- ETF1: TFactS
- SURF4: ExTRI2; PMID 7540914
- SLC2A5: ExTRI2; PMID 30272826
- EIF4E2: TFactS
- SNAPC1 (small nuclear RNA activating complex polypeptide 1): TFactS
- SERPINE2: TFactS
- DFFB: TFactS
- IHH: ExTRI2; PMID 18308950
- POTEF: ExTRI2; PMID 1906157
- CFDP1: TFactS
- OCA2: HTRI, DoRothEA_A; PMID 12695333
- CNOT2: ExTRI2; PMID 32316188
- PRPSAP1 (phosphoribosyl pyrophosphate synthetase associated protein 1): TFactS
- HNRNPK: ExTRI2; PMID 27568568
- ZFP36L2: TFactS
- TPH2: ExTRI2; PMID 22958208
- EPHX1: HTRI, DoRothEA_A; PMID 12695333
- POLA2: TFactS
- USO1: TFactS
- TMEM187: TFactS
- KIF2C: ExTRI2; PMID 7715770
- RAB3GAP2: TFactS
- RPL18: TFactS
- SLC2A8: ExTRI2; PMID 16109784
- TMEM126A: HTRI; PMID 12747840
- COX16 (cytochrome c oxidase assembly factor COX16): ExTRI2; PMID 12446688
- NACA: TFactS
- DAPK1: ExTRI2; PMID 32566025
- SLC34A2: ExTRI2; PMID 35443721
- PSAP: HTRI; PMID 12695333
- SAP18: TFactS
- ZNF7 (zinc finger protein 7): ExTRI2; PMID 7927878
- RNPC3: ExTRI2; PMID 28321119
- UBA1: ExTRI2; PMID 36712364
- CXCL2 (C-X-C motif chemokine ligand 2): HTRI, DoRothEA_A; PMID 12695333
- BMP4 (bone morphogenetic protein 4): ExTRI2, HTRI, DoRothEA_A; PMID 12695333, 16010442
- SLC19A1 (solute carrier family 19 member 1): HTRI, DoRothEA_A; PMID 12695333
- MC1R: ExTRI2; PMID 8630043
- RPS27A: TFactS
- MAPRE1: ExTRI2, TFactS; PMID 18937283
- BTF3: ExTRI2; PMID 20576523
- B4GALNT1: ExTRI2; PMID 8737246
- NOL3: TFactS
- FOXA1: ExTRI2; PMID 35476451, 36906109
- SLC51B: ExTRI2; PMID 18847488
- ACADM (acyl-CoA dehydrogenase medium chain): HTRI, TFactS, DoRothEA_A; PMID 12695333
- LAIR1: HTRI, TFactS, DoRothEA_A; PMID 12747840
- ZPR1: TFactS
- MYCL (MYCL proto-oncogene, bHLH transcription factor): ExTRI2, HTRI, TFactS, DoRothEA_A; PMID 12695333, 2997622, 2548855, 2456019, 14730027
- LSM1: TFactS
- ZNF271P: HTRI; PMID 12747840
- ACTG1: HTRI, TFactS, DoRothEA_A; PMID 12695333
- UCP3: HTRI, DoRothEA_A; PMID 12695333
- LRIG1 (leucine rich repeats and immunoglobulin like domains 1): ExTRI2; PMID 19427292
- DFFA: ExTRI2, HTRI, TFactS, NTNU Curated, DoRothEA_A; PMID 18500556, 12747840
- BLK: HTRI, DoRothEA_A; PMID 12695333
- TRAK2: ExTRI2; PMID 31061095
- SLC28A2: HTRI, DoRothEA_A; PMID 12747840
- COASY (Coenzyme A synthase): TFactS
- PBK: ExTRI2, TFactS; PMID 7715770
- ACSS2: ExTRI2; PMID 12937175
- COPS2: TFactS
- NAA10: ExTRI2; PMID 36433943
- CDC16: TFactS
- RAP2A: ExTRI2; PMID 35538031
- CCL15: ExTRI2; PMID 12782599
- MCCC2: TFactS
- ELAVL2: ExTRI2; PMID 32440821, 34868230
- CRAT: HTRI, DoRothEA_A; PMID 12747840
- COPS8: ExTRI2; PMID 21530537
- NFIL3 (nuclear factor, interleukin 3 regulated): HTRI, DoRothEA_A; PMID 12747840
- ACE: HTRI, DoRothEA_A; PMID 12695333
- MRPL12: ExTRI2; PMID 27825133
- SNRPB2: HTRI, TFactS, DoRothEA_A; PMID 12747840
- RETN: ExTRI2; PMID 18381806, 12618360
- POLR1B: ExTRI2; PMID 21177653
- FGF1: ExTRI2; PMID 18710495
- KIAA1586: HTRI, DoRothEA_A; PMID 12747840
- AMMECR1: TFactS
- BRD4: ExTRI2; PMID 23752175
- H4C4: HTRI; PMID 12695333
- NFIC: ExTRI2; PMID 33883185
- SPAG5: TFactS
- GLA: HTRI, DoRothEA_A; PMID 12695333
- SYMPK: TFactS
- MARS1: TFactS
- COX7A2L: HTRI, DoRothEA_A; PMID 12747840
- CTLA4: ExTRI2; PMID 33291616
- MLX: ExTRI2; PMID 27308539, 37460542
- HERPUD1: HTRI, TFactS, DoRothEA_A; PMID 12695333
- NDC80 (NDC80 kinetochore complex component): ExTRI2; PMID 7715770
- SELPLG: ExTRI2; PMID 28663244
- ATAD2: ExTRI2; PMID 23393560
- CBS (cystathionine beta-synthase): HTRI, DoRothEA_A; PMID 12695333
- BZW1: HTRI; PMID 12747840
- PSMD5: TFactS
- MYBL2: HTRI, TFactS, DoRothEA_A; PMID 12695333
- RPS29: TFactS
- MAGEA3: HTRI, DoRothEA_A; PMID 12695333
- RIDA: HTRI, DoRothEA_A; PMID 12695333
- CNR1: ExTRI2; PMID 9864290
- BTG2: ExTRI2; PMID 27346836
- CCKBR: HTRI, DoRothEA_A; PMID 12695333
- QDPR (quinoid dihydropteridine reductase): HTRI, TFactS, DoRothEA_A; PMID 12695333
- RAD50: ExTRI2; PMID 20940401, 29712888
- ETFDH: TFactS
- TTLL3: TFactS
- MORC2: ExTRI2; PMID 33626175
- KRT5: ExTRI2; PMID 12036945
- NCBP2: TFactS
- PIK3C3: HTRI, DoRothEA_A; PMID 12747840
- MFF: ExTRI2; PMID 31542392
- PSPH: ExTRI2; PMID 34201061
- AZIN1: ExTRI2; PMID 27433286
- MIR378A: ExTRI2; PMID 21242960
- ESD: HTRI, DoRothEA_A; PMID 12747840
- PRDM8 (PR/SET domain 8): HTRI, DoRothEA_A; PMID 12747840
- BCL3: ExTRI2, HTRI, TFactS, DoRothEA_A; PMID 12695333, 2682663
- ASCL2: HTRI, DoRothEA_A; PMID 12695333
- KIF11: ExTRI2, TFactS; PMID 7715770
- MBNL1: TFactS
- CLCN6: HTRI, TFactS, DoRothEA_A; PMID 12695333
- IRF2: HTRI, TFactS, DoRothEA_A; PMID 12695333
- NTHL1: HTRI, DoRothEA_A; PMID 12695333
- USPL1: TFactS
- LBR: HTRI, TFactS, DoRothEA_A; PMID 12695333
- STX5: ExTRI2; PMID 9501016
- GSTO1: TFactS
- AQP4 (aquaporin 4): ExTRI2; PMID 18854171
- SLC39A8: TFactS
- PRKAR2B: GEREDB; PMID 7838149
- PSMD7: TFactS
- PRKCA: ExTRI2; PMID 29106388
- PEX14: HTRI, DoRothEA_A; PMID 12747840
- INTS6: ExTRI2; PMID 20941364
- ESYT3: ExTRI2; PMID 17360437
- SQSTM1: HTRI, DoRothEA_A; PMID 12695333
- CHRNB1: HTRI, TFactS, DoRothEA_A; PMID 12695333
- NDUFA1 (NADH:ubiquinone oxidoreductase subunit A1): TFactS
- SLA: HTRI, DoRothEA_A; PMID 12695333
- GPRC5B: ExTRI2; PMID 10945465
- CD79B: HTRI, TFactS, DoRothEA_A; PMID 12695333
- ITGB1BP2: ExTRI2; PMID 36533424
- PTDSS1 (phosphatidylserine synthase 1): TFactS
- PSMD8: TFactS
- ADCY6: ExTRI2; PMID 16527269
- DCTPP1: ExTRI2; PMID 32593299
- RPL15: TFactS
- UBXN8: TFactS
- CD164: TFactS
- PQBP1: HTRI, DoRothEA_A; PMID 12695333
- CD151: ExTRI2; PMID 16204036
- HSP90B1: TFactS
- SLC25A28: HTRI, DoRothEA_A; PMID 12747840
- SLC39A10: ExTRI2; PMID 37524874
- TCF12: HTRI, TFactS, DoRothEA_A; PMID 12695333
- RXRB: TFactS
- KCNH2 (potassium voltage-gated channel subfamily H member 2): ExTRI2; PMID 10753933
- EBF1: ExTRI2; PMID 21572027
- VKORC1: ExTRI2; PMID 20163834
